Organism: Homo sapiens
Source: UniProt tissue, tissue

Members (7):
CRB3, ERBB3, FMR1, HAVCR2, MUC13, SIGIRR, TMEM115

Category: Epithelial tissues